hsa-miR-566
Homo sapiens, miRTarBase

Content: experimentally tested microRNA to target interactions; genes are those of the organism named

Repressed targets with strong evidence (1):
- VHL (von Hippel-Lindau tumor suppressor): Luciferase reporter assay, Western blot; PMID 26572705

Weak evidence from HITS-CLIP, PMID 19536157 (3):
- KLF13 (KLF transcription factor 13)
- EXTL3 (exostosin like glycosyltransferase 3)
- PCYT2 (phosphate cytidylyltransferase 2, ethanolamine)

Weak evidence from HITS-CLIP, PMID 23313552 (7):
- CHST6 (carbohydrate sulfotransferase 6)
- PPIL4 (peptidylprolyl isomerase like 4)
- RPS19 (ribosomal protein S19)
- SLC24A4 (solute carrier family 24 member 4)
- STK4 (serine/threonine kinase 4)
- TXNDC16 (thioredoxin domain containing 16)
- ZSWIM1 (zinc finger SWIM-type containing 1)

Weak evidence from HITS-CLIP, PMID 23824327 (30):
ARIH2OS, B3GALT5, C1QTNF6, CBX5, CDH7, CFAP298, FZD2, HEXA, ICA1L, IFNAR2, INTS7, KDSR, MACC1, MAPK1, MAST3, MASTL, METTL21A, MGAM, MPLKIP, RESF1, RNF14, SERF1B, SF3A1, SLC25A33, STXBP2,
TIMM8A, TRIM72, WDR13, YIPF4, ZNF451

Weak evidence from PAR-CLIP, PMID 21572407 (2):
C18orf32, FOSL2

Weak evidence from PAR-CLIP, PMID 22012620 (2):
RRAGD, HAUS3

Weak evidence from PAR-CLIP, PMID 22291592 (3):
GPS1, KPNB1, SLC16A10

Weak evidence from PAR-CLIP, PMID 23446348 (2):
PPP1R15B, ORAI2

Weak evidence from PAR-CLIP, PMID 23592263 (3):
- TBXA2R (thromboxane A2 receptor)
- VPS51 (VPS51 subunit of GARP complex)
- PHAX (phosphorylated adaptor for RNA export)

Weak evidence from PAR-CLIP, PMID 24398324 (1):
MAPK8IP3

Weak evidence from PAR-CLIP, PMID 26701625 (8):
BSG, CEBPB, CHST1, CYTH2, GCM1, GEN1, SH3GL1, UBE2I

Weak evidence from PAR-CLIP, PMID 27292025 (7):
- BAIAP2L1 (BAR/IMD domain containing adaptor protein 2 like 1)
- LAT2 (linker for activation of T cells family member 2)
- DOCK11 (dedicator of cytokinesis 11)
- GGCX (gamma-glutamyl carboxylase)
- GAN (gigaxonin)
- TMEM33 (transmembrane protein 33)
- RPL14 (ribosomal protein L14)
